MNXR204646: reaction in the MetaNetX namespace

Reaction: H(+) (MNXM1) [side 1] + ADP (MNXM40333) [side 1] + Deoxyribose (MNXM731179) [side 1] + phosphate (MNXM9) [side 1] = ATP (MNXM3) [side 1] + Deoxyribose (MNXM731179) [side 2] + H2O (WATER) [side 1]
Mass and charge balanced. Transport between compartments.
Compounds:
- H(+) (MNXM1; mnx:PROTON), H, charge 1, SMILES [H+]
- ADP (MNXM40333; chebi:456216), C10H12N5O10P2, charge -3, SMILES NC1=NC=NC2=C1N=CN2[C@@H]1O[C@H](COP(=O)([O-])OP(=O)([O-])[O-])[C@@H](O)[C@H]1O
- Deoxyribose (MNXM731179; hmdb:HMDB0003224), C5H10O4, charge 0, SMILES OC[C@@H]1O[C@H](O)C[C@H]1O
- phosphate (MNXM9; chebi:43474), HO4P, charge -2, SMILES [H]OP(=O)([O-])[O-]
- ATP (MNXM3; chebi:30616), C10H12N5O13P3, charge -4, SMILES NC1=NC=NC2=C1N=CN2[C@@H]1O[C@H](COP(=O)([O-])OP(=O)([O-])OP(=O)([O-])[O-])[C@@H](O)[C@H]1O
- H2O (WATER; mnx:WATER), H2O, charge 0, SMILES [H]O[H]

The same reaction in each source database:
- VMH DRIBabc: Water [cytosol] + ATP [cytosol] + 2-deoxy-D-ribose [extracellular] => h [cytosol] + ADP [cytosol] + hydrogenphosphate [cytosol] + 2-deoxy-D-ribose [cytosol]
- VMH DRIBabcpp: Water [cytosol] + ATP [cytosol] + 2-deoxy-D-ribose [periplasm] => h [cytosol] + ADP [cytosol] + hydrogenphosphate [cytosol] + 2-deoxy-D-ribose [cytosol]
